One subsystem of RECON1, a genome-scale metabolic model of Homo sapiens: 108 reactions and 36 genes.

1. Trans,trans,cis-geranylgeranyl diphosphate synthase, EC 2.5.1.-
   Farnesyl diphosphate + Isopentenyl diphosphate => Diphosphate + Trans,trans,cis-Geranylgeranyl diphosphate  (cytosol)
   MetaNetX MNXR99666

2. Geranylgeranyltransferase (liver)
   17.6 Isopentenyl diphosphate + Trans,trans,cis-Geranylgeranyl diphosphate => 0.1 Dehydrodolichol diphosphate, human liver homolog + 17.6 Diphosphate  (cytosol)
   MetaNetX MNXR143127

3. Dehydrodolichol diphosphate phosphatase (liver)
   0.1 Dehydrodolichol diphosphate, human liver homolog + H2O => 0.1 Dehydrodolichol phosphate, human liver homolog + H+ + Phosphate  (cytosol)
   MetaNetX MNXR142726

4. Dehydrodolichol phosphate phosphatase (liver)
   0.1 Dehydrodolichol phosphate, human liver homolog + H2O => 0.1 Dehydrodolichol, human liver homolog + Phosphate  (cytosol)
   MetaNetX MNXR142728

5. Dehydrodolichol reductase (liver)
   0.1 Dehydrodolichol, human liver homolog + H+ + Nicotinamide adenine dinucleotide phosphate - reduced => 0.1 Dolichol, human liver homolog + Nicotinamide adenine dinucleotide phosphate  (cytosol)
   MetaNetX MNXR142730

6. Dolichol diffusion, human (liver)
   0.1 Dolichol, human liver homolog [endoplasmic reticulum] <=> 0.1 Dolichol, human liver homolog [cytosol]
   MetaNetX MNXR142799

7. Dolichol kinase, human (liver)
   CTP + 0.1 Dolichol, human liver homolog => CDP + 0.1 Dolichol phosphate, human liver homolog + H+  (cytosol)
   MetaNetX MNXR142801

8. Dolichyl-phosphate D-mannosyltransferase (liver)
   0.1 Dolichol phosphate, human liver homolog + GDP-D-mannose => 0.1 Dolichyl phosphate D-mannose, human liver homolog + GDP  (cytosol)
   Genes: (DPM2 and DPM1 and DPM3) or (DPM1 and DPM2 and DPM3) or (DPM2 and DPM3 and DPM1) or (DPM3 and DPM1 and DPM2)
   MetaNetX MNXR142821

9. Dolichol-phosphate mannose flippase (liver)
   0.1 Dolichyl phosphate D-mannose, human liver homolog [cytosol] => 0.1 Dolichyl phosphate D-mannose, human liver homolog [endoplasmic reticulum]
   MetaNetX MNXR142803

10. Dolichyl-phosphate-mannose-glycolipid alpha-mannosyltransferase (liver)
   0.1 Dolichyl phosphate D-mannose, human liver homolog + 0.1 (alpha-D-Mannosyl)4-beta-D-mannosyl-diacetylchitobiosyldiphosphodolichol, human liver homolog => 0.1 Dolichol phosphate, human liver homolog + H+ + 0.1 (alpha-D-Mannosyl)5-beta-D-mannosyl-diacetylchitobiosyldiphosphodolichol, human liver homolog  (endoplasmic reticulum)
   Genes: ALG3 or ALG3 or ALG3 or ALG3
   MetaNetX MNXR142813

11. Dolichol-phosphate phosphohydrolase, human (liver)
   0.1 Dolichol phosphate, human liver homolog + H2O => 0.1 Dolichol, human liver homolog + Phosphate  (endoplasmic reticulum)
   MetaNetX MNXR142811

12. Dolichol phosphate flippase (liver)
   0.1 Dolichol phosphate, human liver homolog [endoplasmic reticulum] => 0.1 Dolichol phosphate, human liver homolog [cytosol]
   MetaNetX MNXR142823

13. UDP-GlcNAc:dolichol-phosphate GlcNAc phosphotransferase (liver)
   0.1 Dolichol phosphate, human liver homolog + UDP-N-acetyl-D-glucosamine => 0.1 N-Acetyl-D-glucosaminyldiphosphodolichol, human liver homolog + UMP  (cytosol)
   Genes: DPAGT1 or DPAGT1
   MetaNetX MNXR143130

14. UDP-GlcNAc:N-acetyl-D-glucosaminyl diphosphodolichol N-acetyl-D-glucosaminyltransferase (liver)
   0.1 N-Acetyl-D-glucosaminyldiphosphodolichol, human liver homolog + UDP-N-acetyl-D-glucosamine => 0.1 N,N'-Diacetylchitobiosyldiphosphodolichol, human liver homolog + H+ + UDP  (cytosol)
   MetaNetX MNXR143132

15. GDPmannose:chitobiosyldiphosphodolichol beta-D-mannosyltransferase (liver)
   0.1 N,N'-Diacetylchitobiosyldiphosphodolichol, human liver homolog + GDP-D-mannose => GDP + H+ + 0.1 Beta-D-Mannosyldiacetylchitobiosyldiphosphodolichol, human liver homolog  (cytosol)
   Genes: ALG1
   MetaNetX MNXR142671

16. Glycolipid 1,3-alpha-D-mannosyltransferase (liver)
   GDP-D-mannose + 0.1 Beta-D-Mannosyldiacetylchitobiosyldiphosphodolichol, human liver homolog => GDP + H+ + 0.1 Alpha-D-mannosyl-beta-D-mannosyl-diacylchitobiosyldiphosphodolichol, human liver homolog  (cytosol)
   Genes: ALG2 or ALG2
   MetaNetX MNXR143115

17. Glycolipid 1,6-alpha-D-mannosyltransferase (liver)
   GDP-D-mannose + 0.1 Alpha-D-mannosyl-beta-D-mannosyl-diacylchitobiosyldiphosphodolichol, human liver homolog => GDP + H+ + 0.1 (alpha-D-mannosyl)2-beta-D-mannosyl-diacetylchitobiosyldiphosphodolichol, human liver homolog  (cytosol)
   MetaNetX MNXR143117

18. Glycolipid 1,2-alpha-D-mannosyltransferase (liver)
   GDP-D-mannose + 0.1 (alpha-D-mannosyl)2-beta-D-mannosyl-diacetylchitobiosyldiphosphodolichol, human liver homolog => GDP + H+ + 0.1 (alpha-D-mannosyl)3-beta-D-mannosyl-diacetylchitodiphosphodolichol, human liver homolog  (cytosol)
   MetaNetX MNXR143111

19. Glycolipid 1,2-alpha-D-mannosyltransferase (liver)
   GDP-D-mannose + 0.1 (alpha-D-mannosyl)3-beta-D-mannosyl-diacetylchitodiphosphodolichol, human liver homolog => GDP + H+ + 0.1 (alpha-D-Mannosyl)4-beta-D-mannosyl-diacetylchitobiosyldiphosphodolichol, human liver homolog  (cytosol)
   MetaNetX MNXR143113

20. M4mpdol flippase
   (alpha-D-Mannosyl)4-beta-D-mannosyl-diacetylchitobiosyldiphosphodolichol, human liver homolog [cytosol] => (alpha-D-Mannosyl)4-beta-D-mannosyl-diacetylchitobiosyldiphosphodolichol, human liver homolog [endoplasmic reticulum]
   MetaNetX MNXR101320

21. UDPglucose:dolichyl-phosphate beta-D-glucosyltransferase (liver)
   0.1 Dolichol phosphate, human liver homolog + UDPglucose => 0.1 Dolichyl beta-D-glucosyl phosphate, human liver homolog + UDP  (cytosol)
   Genes: ALG5
   MetaNetX MNXR143424

22. Dolichyl beta-D-glucosyl phosphate flippase (liver)
   0.1 Dolichyl beta-D-glucosyl phosphate, human liver homolog [cytosol] => 0.1 Dolichyl beta-D-glucosyl phosphate, human liver homolog [endoplasmic reticulum]
   MetaNetX MNXR142795

23. Dolichyl-beta-D-glucosyl-phosphate dolichylphosphohydrolase (liver)
   0.1 Dolichyl beta-D-glucosyl phosphate, human liver homolog + H2O => 0.1 Dolichol phosphate, human liver homolog + D-Glucose + H+  (endoplasmic reticulum)
   MetaNetX MNXR142797

24. Dolichyl-phosphate-glucose-glycolipid alpha-glucosyltransferase (liver)
   0.1 Dolichyl beta-D-glucosyl phosphate, human liver homolog + 0.1 (alpha-D-Mannosyl)8-beta-D-mannosyl-diacetylchitobiosyldiphosphodolichol, human liver homolog => 0.1 Dolichol phosphate, human liver homolog + 0.1 Alpha-D-Glucosyl-(alpha-D-mannosyl)8-beta-D-mannosyl-diacetylchitobiosyldiphosphodolichol, human liver homolog + H+  (endoplasmic reticulum)
   Genes: ALG6
   MetaNetX MNXR142805

25. Dolichyl-phosphate-glucose-glycolipid alpha-glucosyltransferase (liver)
   0.1 Dolichyl beta-D-glucosyl phosphate, human liver homolog + 0.1 Alpha-D-Glucosyl-(alpha-D-mannosyl)8-beta-D-mannosyl-diacetylchitobiosyldiphosphodolichol, human liver homolog => 0.1 Dolichol phosphate, human liver homolog + 0.1 (alpha-D-Glucosyl)2-(alpha-D-mannosyl)8-beta-D-mannosyl-diacetylchitobiosyldiphosphodolichol, human liver homolog + H+  (endoplasmic reticulum)
   Genes: ALG8 or ALG8 or ALG8
   MetaNetX MNXR142807

26. Dolichyl-phosphate-glucose-glycolipid alpha-glucosyltransferase (liver)
   0.1 Dolichyl beta-D-glucosyl phosphate, human liver homolog + 0.1 (alpha-D-Glucosyl)2-(alpha-D-mannosyl)8-beta-D-mannosyl-diacetylchitobiosyldiphosphodolichol, human liver homolog => 0.1 Dolichol phosphate, human liver homolog + 0.1 (alpha-D-Glucosyl)3-(alpha-D-mannosyl)8-beta-D-mannosyl-diacetylchitobiosyldiphosphodolichol, human liver homolog + H+  (endoplasmic reticulum)
   Genes: ALG10
   MetaNetX MNXR142809

27. Dolichyl-diphosphooligosaccharide:protein-L-asparagine oligopolysaccharidotransferase (liver)
   Asn X Ser FSLASH Thr l + 0.1 (alpha-D-Glucosyl)3-(alpha-D-mannosyl)8-beta-D-mannosyl-diacetylchitobiosyldiphosphodolichol, human liver homolog => 0.1 Dolichol diphosphate, human liver homolog + (alpha-D-Glucosyl)3-(alpha-D-mannosyl)8-beta-D-mannosyl-diacetylchitobiosyl-L-asparagine (protein) + H+  (endoplasmic reticulum)
   Genes: RPN2 and RPN1 and DAD1 and DDOST
   MetaNetX MNXR142791

28. Dolichyl-diphosphate phosphohydrolase, human (liver)
   0.1 Dolichol diphosphate, human liver homolog + H2O => 0.1 Dolichol phosphate, human liver homolog + H+ + Phosphate  (endoplasmic reticulum)
   Genes: DOLPP1
   MetaNetX MNXR142793

29. G3m8masn transport from endoplasmic reticulum to Golgi apparatus
   (alpha-D-Glucosyl)3-(alpha-D-mannosyl)8-beta-D-mannosyl-diacetylchitobiosyl-L-asparagine (protein) [endoplasmic reticulum] => (alpha-D-Glucosyl)3-(alpha-D-mannosyl)8-beta-D-mannosyl-diacetylchitobiosyl-L-asparagine (protein) [golgi apparatus]
   MetaNetX MNXR99853

30. Endomannosidase (glc3man-producing), Golgi apparatus
   (alpha-D-Glucosyl)3-(alpha-D-mannosyl)8-beta-D-mannosyl-diacetylchitobiosyl-L-asparagine (protein) + H2O => Glucose-1,2-(2)[glucose-1,3]-mannose oligosaccharide + (alpha-D-mannosyl)7-beta-D-mannosyl-diacetylchitobiosyl-L-asparagine, isoform A (protein)  (golgi apparatus)
   MetaNetX MNXR97928

31. Mannosyl-oligosaccharide 1,2-alpha-mannosidase, Golgi apparatus
   H2O + (alpha-D-mannosyl)7-beta-D-mannosyl-diacetylchitobiosyl-L-asparagine, isoform A (protein) => (alpha-D-mannosyl)6-beta-D-mannosyl-diacetylchitobiosyl-L-asparagine (protein) + D-Mannose  (golgi apparatus)
   Genes: MAN1C1
   MetaNetX MNXR101646

32. Mannosyl-oligosaccharide 1,2-alpha-mannosidase, Golgi apparatus
   H2O + (alpha-D-mannosyl)6-beta-D-mannosyl-diacetylchitobiosyl-L-asparagine (protein) => (alpha-D-mannosyl)5-beta-D-mannosyl-diacetylchitobiosyl-L-asparagine (protein) + D-Mannose  (golgi apparatus)
   Genes: MAN1C1
   MetaNetX MNXR101644

33. Mannosyl-oligosaccharide 1,2-alpha-mannosidase, Golgi apparatus
   H2O + (alpha-D-mannosyl)5-beta-D-mannosyl-diacetylchitobiosyl-L-asparagine (protein) => (alpha-D-mannosyl)4-beta-D-mannosyl-diacetylchitobiosyl-L-asparagine (protein) + D-Mannose  (golgi apparatus)
   Genes: MAN1C1 or MAN1A2 or MAN1A1
   MetaNetX MNXR101638

34. Alpha-1,3-mannosyl-glycoprotein 2-beta-N-acetylglucosaminyltransferase
   (alpha-D-mannosyl)4-beta-D-mannosyl-diacetylchitobiosyl-L-asparagine (protein) + UDP-N-acetyl-D-glucosamine => H+ + (N-acetyl-D-glucosaminyl-(alpha-D-mannosyl)4-beta-D-mannosyl-diacetylchitobiosyl)-L-asparagine (protein) + UDP  (golgi apparatus)
   Genes: MGAT1
   MetaNetX MNXR101288

35. Mannosyl-oligosaccharide 1,3-1,6-alpha-mannosidase
   2 H2O + (N-acetyl-D-glucosaminyl-(alpha-D-mannosyl)4-beta-D-mannosyl-diacetylchitobiosyl)-L-asparagine (protein) => 2 D-Mannose + (N-acetyl-D-glucosaminyl-(alpha-D-mannosyl)2-beta-D-mannosyl-diacetylchitobiosyl)-L-asparagine (protein)  (golgi apparatus)
   Genes: MAN2A2 or MAN2A1
   MetaNetX MNXR101283

36. Alpha-1,6-mannosyl-glycoprotein 2-beta-N-acetylglucosaminyltransferase
   (N-acetyl-D-glucosaminyl-(alpha-D-mannosyl)2-beta-D-mannosyl-diacetylchitobiosyl)-L-asparagine (protein) + UDP-N-acetyl-D-glucosamine => H+ + ((N-acetyl-D-glucosaminyl)2-(alpha-D-mannosyl)2-beta-D-mannosyl-diacetylchitobiosyl)-L-asparagine (protein) + UDP  (golgi apparatus)
   Genes: MGAT2
   MetaNetX MNXR101310

37. Glycoprotein 6-alpha-L-fucosyltransferase
   GDP-L-fucose + ((N-acetyl-D-glucosaminyl)2-(alpha-D-mannosyl)2-beta-D-mannosyl-diacetylchitobiosyl)-L-asparagine (protein) => N4-{N-Acetyl-beta-D-glucosaminyl-(1,2)-alpha-D-mannosyl-(1,3)-[N-acetyl-beta-D-glucosaminyl-(1,2)-alpha-D-mannosyl-(1,6)]-beta-D-mannosyl-(1,4)-N-acetyl-beta-D-glucosaminyl-(1,4)-[alpha-L-fucosyl-(1,6)]-N-acetyl-beta-D-glucosaminyl}asparagine + GDP + H+  (golgi apparatus)
   Genes: FUT8 or FUT8 or FUT8 or FUT8 or FUT8
   MetaNetX MNXR99085

38. Beta-N-acetylglucosaminylglycopeptide beta-1,4-galactosyltransferase
   N4-{N-Acetyl-beta-D-glucosaminyl-(1,2)-alpha-D-mannosyl-(1,3)-[N-acetyl-beta-D-glucosaminyl-(1,2)-alpha-D-mannosyl-(1,6)]-beta-D-mannosyl-(1,4)-N-acetyl-beta-D-glucosaminyl-(1,4)-[alpha-L-fucosyl-(1,6)]-N-acetyl-beta-D-glucosaminyl}asparagine + 2 UDPgalactose => 2 H+ + {[galactosyl-(1,4)-N-Acetyl-glucosaminyl-(1,2)-mannosyl-(1,3)-],[N-acetyl-glucosaminyl-(1,2)-mannosyl-(1,6)-]mannosyl-(1,4)-N-acetyl-glucosaminyl-(1,4)-[fucosyl-(1,6)]-N-acetyl-glucosaminyl}asparagine + 2 UDP  (golgi apparatus)
   Genes: B4GALT3 or B4GALT1 or B4GALT2 or B4GALT5 or B4GALT2
   MetaNetX MNXR99822

39. Beta-galactoside alpha-2,6-sialyltransferase
   2 CMP-N-acetylneuraminate + {[galactosyl-(1,4)-N-Acetyl-glucosaminyl-(1,2)-mannosyl-(1,3)-],[N-acetyl-glucosaminyl-(1,2)-mannosyl-(1,6)-]mannosyl-(1,4)-N-acetyl-glucosaminyl-(1,4)-[fucosyl-(1,6)]-N-acetyl-glucosaminyl}asparagine => 2 CMP + 2 H+ + PA6  (golgi apparatus)
   Genes: ST6GAL1 or ST6GAL1 or ST6GAL1
   MetaNetX MNXR104148

40. Alpha-1,3-mannosyl-glycoprotein 4-beta-N-acetylglucosaminyltransferase
   ((N-acetyl-D-glucosaminyl)2-(alpha-D-mannosyl)2-beta-D-mannosyl-diacetylchitobiosyl)-L-asparagine (protein) + UDP-N-acetyl-D-glucosamine => H+ + ((N-acetyl-D-glucosaminyl)3-(alpha-D-mannosyl)2-beta-D-mannosyl-diacetylchitobiosyl)-L-asparagine (protein) + UDP  (golgi apparatus)
   Genes: MGAT4B or MGAT4B or MGAT4A
   MetaNetX MNXR101292

41. Alpha-1,6-mannosyl-glycoprotein 6-beta-N-acetylglucosaminyltransferase
   ((N-acetyl-D-glucosaminyl)3-(alpha-D-mannosyl)2-beta-D-mannosyl-diacetylchitobiosyl)-L-asparagine (protein) + UDP-N-acetyl-D-glucosamine => H+ + ((N-acetyl-D-glucosaminyl)4-(alpha-D-mannosyl)2-beta-D-mannosyl-diacetylchitobiosyl)-L-asparagine (protein) + UDP  (golgi apparatus)
   Genes: MGAT5
   MetaNetX MNXR101308

42. Alpha-1,6-mannosyl-glycoprotein 4-beta-N-acetylglucosaminyltransferase
   ((N-acetyl-D-glucosaminyl)4-(alpha-D-mannosyl)2-beta-D-mannosyl-diacetylchitobiosyl)-L-asparagine (protein) + UDP-N-acetyl-D-glucosamine => H+ + ((N-acetyl-D-glucosaminyl)5-(alpha-D-mannosyl)2-beta-D-mannosyl-diacetylchitobiosyl)-L-asparagine (protein) + UDP  (golgi apparatus)
   MetaNetX MNXR101304

43. Beta-1,4-mannosyl-glycoprotein 4-beta-N-acetylglucosaminyltransferase
   ((N-acetyl-D-glucosaminyl)2-(alpha-D-mannosyl)2-beta-D-mannosyl-diacetylchitobiosyl)-L-asparagine (protein) + UDP-N-acetyl-D-glucosamine => H+ + N-Acetyl-beta-D-glucosaminyl-1,2-alpha-D-mannosyl-1,3-(N-acetyl-beta-D-glucosaminyl-1,2-alpha-D-mannosyl-1,6)-(N-acetyl-beta-D-glucosaminyl-1,4)-beta-D-mannosyl-1,4-N-acetyl-beta-D-glucosaminyl-R + UDP  (golgi apparatus)
   Genes: MGAT3
   MetaNetX MNXR101293

44. Mannosyl-oligosaccharide 1,2-alpha-mannosidase, Golgi apparatus
   H2O + (alpha-D-mannosyl)7-beta-D-mannosyl-diacetylchitobiosyl-L-asparagine, isoform A (protein) => (alpha-D-mannosyl)6-beta-D-mannosyl-diacetylchitobiosyl-L-asparagine (protein) + D-Mannose  (golgi apparatus)
   Genes: MAN1C1 or MAN1A2 or MAN1A1
   MetaNetX MNXR101649

45. Mannosyl-oligosaccharide 1,2-alpha-mannosidase, Golgi apparatus
   H2O + (alpha-D-mannosyl)6-beta-D-mannosyl-diacetylchitobiosyl-L-asparagine (protein) => (alpha-D-mannosyl)5-beta-D-mannosyl-diacetylchitobiosyl-L-asparagine (protein) + D-Mannose  (golgi apparatus)
   Genes: MAN1C1 or MAN1A1 or MAN1A2
   MetaNetX MNXR101645

46. Mannosyl-oligosaccharide glucosidase, endoplasmic reticulum
   (alpha-D-Glucosyl)3-(alpha-D-mannosyl)8-beta-D-mannosyl-diacetylchitobiosyl-L-asparagine (protein) + H2O => (alpha-D-Glucosyl)2-(alpha-D-mannosyl)8-beta-D-mannosyl-diacetylchitobiosyl-L-asparagine (protein) + D-Glucose  (endoplasmic reticulum)
   Genes: MOGS
   MetaNetX MNXR101502

47. G2m8masn transport from endoplasmic reticulum to Golgi apparatus
   (alpha-D-Glucosyl)2-(alpha-D-mannosyl)8-beta-D-mannosyl-diacetylchitobiosyl-L-asparagine (protein) [endoplasmic reticulum] => (alpha-D-Glucosyl)2-(alpha-D-mannosyl)8-beta-D-mannosyl-diacetylchitobiosyl-L-asparagine (protein) [golgi apparatus]
   MetaNetX MNXR99851

48. Endomannosidase (glc2man-producing), Golgi apparatus
   (alpha-D-Glucosyl)2-(alpha-D-mannosyl)8-beta-D-mannosyl-diacetylchitobiosyl-L-asparagine (protein) + H2O => (2)[glucose-1,3]-mannose oligosaccharide + (alpha-D-mannosyl)7-beta-D-mannosyl-diacetylchitobiosyl-L-asparagine, isoform A (protein)  (golgi apparatus)
   MetaNetX MNXR97927

49. Mannosyl-oligosaccharide glucosidase, endoplasmic reticulum
   (alpha-D-Glucosyl)2-(alpha-D-mannosyl)8-beta-D-mannosyl-diacetylchitobiosyl-L-asparagine (protein) + H2O => (alpha-D-Glucosyl)-(alpha-D-mannosyl)8-beta-D-mannosyl-diacetylchitobiosyl-L-asparagine (protein) + D-Glucose  (endoplasmic reticulum)
   MetaNetX MNXR101506

50. G1m8masn transport from endoplasmic reticulum to Golgi apparatus
   (alpha-D-Glucosyl)-(alpha-D-mannosyl)8-beta-D-mannosyl-diacetylchitobiosyl-L-asparagine (protein) [endoplasmic reticulum] => (alpha-D-Glucosyl)-(alpha-D-mannosyl)8-beta-D-mannosyl-diacetylchitobiosyl-L-asparagine (protein) [golgi apparatus]
   MetaNetX MNXR99840

51. Endomannosidase (glc1man-producing), Golgi apparatus
   (alpha-D-Glucosyl)-(alpha-D-mannosyl)8-beta-D-mannosyl-diacetylchitobiosyl-L-asparagine (protein) + H2O => Glucose-1,3-mannose oligosaccharide + (alpha-D-mannosyl)7-beta-D-mannosyl-diacetylchitobiosyl-L-asparagine, isoform A (protein)  (golgi apparatus)
   MetaNetX MNXR97926

52. Mannosyl-oligosaccharide glucosidase, endoplasmic reticulum
   (alpha-D-Glucosyl)-(alpha-D-mannosyl)8-beta-D-mannosyl-diacetylchitobiosyl-L-asparagine (protein) + H2O => D-Glucose + (alpha-D-mannosyl)8-beta-D-mannosyl-diacetylchitobiosyl-L-asparagine (protein)  (endoplasmic reticulum)
   MetaNetX MNXR101511

53. M8masn transport from ER to Golgi apparatus
   (alpha-D-mannosyl)8-beta-D-mannosyl-diacetylchitobiosyl-L-asparagine (protein) [endoplasmic reticulum] => (alpha-D-mannosyl)8-beta-D-mannosyl-diacetylchitobiosyl-L-asparagine (protein) [golgi apparatus]
   MetaNetX MNXR101324

54. Mannosyl-oligosaccharide 1,2-alpha-mannosidase, Golgi apparatus
   H2O + (alpha-D-mannosyl)8-beta-D-mannosyl-diacetylchitobiosyl-L-asparagine (protein) => (alpha-D-mannosyl)7-beta-D-mannosyl-diacetylchitobiosyl-L-asparagine, isoform A (protein) + D-Mannose  (golgi apparatus)
   Genes: MAN1C1 or MAN1A2 or MAN1A1
   MetaNetX MNXR101651

55. Mannosyl-oligosaccharide 1,2-alpha-mannosidase, Golgi apparatus
   H2O + (alpha-D-mannosyl)8-beta-D-mannosyl-diacetylchitobiosyl-L-asparagine (protein) => (alpha-D-mannosyl)7-beta-D-mannosyl-diacetylchitobiosyl-L-asparagine, isoform C (protein) + D-Mannose  (golgi apparatus)
   Genes: MAN1A2 or MAN1A1 or MAN1C1
   MetaNetX MNXR101653

56. Mannosyl-oligosaccharide 1,2-alpha-mannosidase, Golgi apparatus
   H2O + (alpha-D-mannosyl)7-beta-D-mannosyl-diacetylchitobiosyl-L-asparagine, isoform C (protein) => (alpha-D-mannosyl)6-beta-D-mannosyl-diacetylchitobiosyl-L-asparagine (protein) + D-Mannose  (golgi apparatus)
   Genes: MAN1A1 or MAN1A2 or MAN1C1
   MetaNetX MNXR101650

57. Mannosyl-oligosaccharide 1,2-alpha-mannosidase, endoplasmic reticulum
   H2O + (alpha-D-mannosyl)8-beta-D-mannosyl-diacetylchitobiosyl-L-asparagine (protein) => (alpha-D-mannosyl)7-beta-D-mannosyl-diacetylchitobiosyl-L-asparagine, isoform B (protein) + D-Mannose  (endoplasmic reticulum)
   Genes: MAN1B1
   MetaNetX MNXR101652

58. M7masnB transport from endoplasmic reticulum to Golgi apparatus
   (alpha-D-mannosyl)7-beta-D-mannosyl-diacetylchitobiosyl-L-asparagine, isoform B (protein) [endoplasmic reticulum] => (alpha-D-mannosyl)7-beta-D-mannosyl-diacetylchitobiosyl-L-asparagine, isoform B (protein) [golgi apparatus]
   MetaNetX MNXR101323

59. Mannosyl-oligosaccharide 1,2-alpha-mannosidase, Golgi apparatus
   H2O + (alpha-D-mannosyl)7-beta-D-mannosyl-diacetylchitobiosyl-L-asparagine, isoform B (protein) => (alpha-D-mannosyl)6-beta-D-mannosyl-diacetylchitobiosyl-L-asparagine (protein) + D-Mannose  (golgi apparatus)
   Genes: MAN1A1 or MAN1A2 or MAN1C1
   MetaNetX MNXR101647

60. Mannosyl-oligosaccharide 1,2-alpha-mannosidase, Golgi apparatus
   H2O + (alpha-D-mannosyl)6-beta-D-mannosyl-diacetylchitobiosyl-L-asparagine (protein) => (alpha-D-mannosyl)5-beta-D-mannosyl-diacetylchitobiosyl-L-asparagine (protein) + D-Mannose  (golgi apparatus)
   Genes: MAN1A2 or MAN1A1 or MAN1C1
   MetaNetX MNXR101641

61. Mannosyl-oligosaccharide 1,2-alpha-mannosidase, Golgi apparatus
   H2O + (alpha-D-mannosyl)5-beta-D-mannosyl-diacetylchitobiosyl-L-asparagine (protein) => (alpha-D-mannosyl)4-beta-D-mannosyl-diacetylchitobiosyl-L-asparagine (protein) + D-Mannose  (golgi apparatus)
   Genes: MAN1C1 or MAN1A2 or MAN1A1
   MetaNetX MNXR101639

62. Mannosyl-oligosaccharide 1,2-alpha-mannosidase, Golgi apparatus
   H2O + (alpha-D-mannosyl)7-beta-D-mannosyl-diacetylchitobiosyl-L-asparagine, isoform B (protein) => (alpha-D-mannosyl)6-beta-D-mannosyl-diacetylchitobiosyl-L-asparagine (protein) + D-Mannose  (golgi apparatus)
   Genes: MAN1A1 or MAN1A2 or MAN1C1
   MetaNetX MNXR101648

63. Mannosyl-oligosaccharide 1,2-alpha-mannosidase, Golgi apparatus
   H2O + (alpha-D-mannosyl)6-beta-D-mannosyl-diacetylchitobiosyl-L-asparagine (protein) => (alpha-D-mannosyl)5-beta-D-mannosyl-diacetylchitobiosyl-L-asparagine (protein) + D-Mannose  (golgi apparatus)
   Genes: MAN1C1 or MAN1A2 or MAN1A1
   MetaNetX MNXR101642

64. Mannosyl-oligosaccharide 1,2-alpha-mannosidase, Golgi apparatus
   H2O + (alpha-D-mannosyl)6-beta-D-mannosyl-diacetylchitobiosyl-L-asparagine (protein) => (alpha-D-mannosyl)5-beta-D-mannosyl-diacetylchitobiosyl-L-asparagine (protein) + D-Mannose  (golgi apparatus)
   Genes: MAN1C1 or MAN1A2 or MAN1A1
   MetaNetX MNXR101643

65. Mannosyl-oligosaccharide 1,2-alpha-mannosidase, Golgi apparatus
   H2O + (alpha-D-mannosyl)5-beta-D-mannosyl-diacetylchitobiosyl-L-asparagine (protein) => (alpha-D-mannosyl)4-beta-D-mannosyl-diacetylchitobiosyl-L-asparagine (protein) + D-Mannose  (golgi apparatus)
   Genes: MAN1A1 or MAN1A2 or MAN1C1
   MetaNetX MNXR101640

66. Mannosidase I, endoplasmic reticulum (g1m7masnB-producing)
   (alpha-D-Glucosyl)-(alpha-D-mannosyl)8-beta-D-mannosyl-diacetylchitobiosyl-L-asparagine (protein) + H2O => Glucosyl-(alpha-D-mannosyl)7-beta-D-mannosyl-diacetylchitobiosyl-L-asparagine, isoform B (protein) + D-Mannose  (endoplasmic reticulum)
   Genes: MAN1B1
   MetaNetX MNXR101379

67. G1m7masnC endoplasmic reticulum to Golgi transport
   Glucosyl-(alpha-D-mannosyl)7-beta-D-mannosyl-diacetylchitobiosyl-L-asparagine, isoform B (protein) [endoplasmic reticulum] => Glucosyl-(alpha-D-mannosyl)7-beta-D-mannosyl-diacetylchitobiosyl-L-asparagine, isoform B (protein) [golgi apparatus]
   MetaNetX MNXR99838

68. Endomannosidase (m6masnB2-producing), Golgi apparatus
   Glucosyl-(alpha-D-mannosyl)7-beta-D-mannosyl-diacetylchitobiosyl-L-asparagine, isoform B (protein) + H2O => Glucose-1,3-mannose oligosaccharide + (alpha-D-mannosyl)6-beta-D-mannosyl-diacetylchitobiosyl-L-asparagine (protein)  (golgi apparatus)
   MetaNetX MNXR97930

69. Mannosidase II, endoplasmic reticulum (g1m6masnB1-producing)
   Glucosyl-(alpha-D-mannosyl)7-beta-D-mannosyl-diacetylchitobiosyl-L-asparagine, isoform B (protein) + H2O => Glucosyl-(alpha-D-mannosyl)6-beta-D-mannosyl-diacetylchitobiosyl-L-asparagine (protein) + D-Mannose  (endoplasmic reticulum)
   MetaNetX MNXR101380

70. G1m6masnB1 endoplasmic reticulum to Golgi transport
   Glucosyl-(alpha-D-mannosyl)6-beta-D-mannosyl-diacetylchitobiosyl-L-asparagine (protein) [endoplasmic reticulum] => Glucosyl-(alpha-D-mannosyl)6-beta-D-mannosyl-diacetylchitobiosyl-L-asparagine (protein) [golgi apparatus]
   MetaNetX MNXR99837

71. Endomannosidase (m5masnB1-producing), Golgi apparatus
   Glucosyl-(alpha-D-mannosyl)6-beta-D-mannosyl-diacetylchitobiosyl-L-asparagine (protein) + H2O => Glucose-1,3-mannose oligosaccharide + (alpha-D-mannosyl)5-beta-D-mannosyl-diacetylchitobiosyl-L-asparagine (protein)  (golgi apparatus)
   MetaNetX MNXR97931

72. Mannosidase II, endoplasmic reticulum (g1m7masnC-producing)
   (alpha-D-Glucosyl)-(alpha-D-mannosyl)8-beta-D-mannosyl-diacetylchitobiosyl-L-asparagine (protein) + H2O => Glucosyl-(alpha-D-mannosyl)7-beta-D-mannosyl-diacetylchitobiosyl-L-asparagine, isoform C (protein) + D-Mannose  (endoplasmic reticulum)
   MetaNetX MNXR101381

73. G1m7masnC endoplasmic reticulum to Golgi transport
   Glucosyl-(alpha-D-mannosyl)7-beta-D-mannosyl-diacetylchitobiosyl-L-asparagine, isoform C (protein) [endoplasmic reticulum] => Glucosyl-(alpha-D-mannosyl)7-beta-D-mannosyl-diacetylchitobiosyl-L-asparagine, isoform C (protein) [golgi apparatus]
   MetaNetX MNXR99839

74. Endomannosidase (m6masnC-producing), Golgi apparatus
   Glucosyl-(alpha-D-mannosyl)7-beta-D-mannosyl-diacetylchitobiosyl-L-asparagine, isoform C (protein) + H2O => Glucose-1,3-mannose oligosaccharide + (alpha-D-mannosyl)6-beta-D-mannosyl-diacetylchitobiosyl-L-asparagine (protein)  (golgi apparatus)
   MetaNetX MNXR97929

75. Mannosidase I, endoplasmic reticulum (g1m6masnB1-producing)
   Glucosyl-(alpha-D-mannosyl)7-beta-D-mannosyl-diacetylchitobiosyl-L-asparagine, isoform C (protein) + H2O => Glucosyl-(alpha-D-mannosyl)6-beta-D-mannosyl-diacetylchitobiosyl-L-asparagine (protein) + D-Mannose  (endoplasmic reticulum)
   Genes: MAN1B1
   MetaNetX MNXR101378

76. Dolichyl-phosphate-mannose-glycolipid alpha-mannosyltransferase (liver)
   0.1 Dolichyl phosphate D-mannose, human liver homolog + 0.1 (alpha-D-Mannosyl)5-beta-D-mannosyl-diacetylchitobiosyldiphosphodolichol, human liver homolog => 0.1 Dolichol phosphate, human liver homolog + H+ + 0.1 (alpha-D-Mannosyl)6-beta-D-mannosyl-diacetylchitobiosyldiphosphodolichol, human liver homolog  (endoplasmic reticulum)
   MetaNetX MNXR142815

77. Dolichyl-phosphate-mannose-glycolipid alpha-mannosyltransferase (liver)
   0.1 Dolichyl phosphate D-mannose, human liver homolog + 0.1 (alpha-D-Mannosyl)6-beta-D-mannosyl-diacetylchitobiosyldiphosphodolichol, human liver homolog => 0.1 Dolichol phosphate, human liver homolog + H+ + 0.1 (alpha-D-Mannosyl)7-beta-D-mannosyl-diacetylchitobiosyldiphosphodolichol, human liver homolog  (endoplasmic reticulum)
   Genes: ALG12
   MetaNetX MNXR142817

78. Dolichyl-phosphate-mannose-glycolipid alpha-mannosyltransferase (liver)
   0.1 Dolichyl phosphate D-mannose, human liver homolog + 0.1 (alpha-D-Mannosyl)7-beta-D-mannosyl-diacetylchitobiosyldiphosphodolichol, human liver homolog => 0.1 Dolichol phosphate, human liver homolog + H+ + 0.1 (alpha-D-Mannosyl)8-beta-D-mannosyl-diacetylchitobiosyldiphosphodolichol, human liver homolog  (endoplasmic reticulum)
   MetaNetX MNXR142819

79. Geranylgeranyltransferase (uterus)
   16.5 Isopentenyl diphosphate + Trans,trans,cis-Geranylgeranyl diphosphate => 0.1 Dehydrodolichol diphosphate, human uterine homolog + 16.5 Diphosphate  (cytosol)
   MetaNetX MNXR143128

80. Dehydrodolichol diphosphate phosphatase (uterus)
   0.1 Dehydrodolichol diphosphate, human uterine homolog + H2O => 0.1 Dehydrodolichol phosphate, human uterine homolog + H+ + Phosphate  (cytosol)
   MetaNetX MNXR142727

81. Dehydrodolichol phosphate phosphatase (uterus)
   0.1 Dehydrodolichol phosphate, human uterine homolog + H2O => 0.1 Dehydrodolichol, human uterine homolog + Phosphate  (cytosol)
   MetaNetX MNXR142729

82. Dehydrodolichol reductase (uterus)
   0.1 Dehydrodolichol, human uterine homolog + H+ + Nicotinamide adenine dinucleotide phosphate - reduced => 0.1 Dolichol, human uterine homolog + Nicotinamide adenine dinucleotide phosphate  (cytosol)
   MetaNetX MNXR142731

83. Dolichol diffusion, human (uterus)
   0.1 Dolichol, human uterine homolog [endoplasmic reticulum] <=> 0.1 Dolichol, human uterine homolog [cytosol]
   MetaNetX MNXR142800

84. Dolichol kinase, human (uterus)
   CTP + 0.1 Dolichol, human uterine homolog => CDP + 0.1 Dolichol phosphate, human uterine homolog + H+  (cytosol)
   MetaNetX MNXR142802

85. Dolichyl-phosphate D-mannosyltransferase (uterus)
   0.1 Dolichol phosphate, human uterine homolog + GDP-D-mannose => 0.1 Dolichyl phosphate D-mannose, human uterine homolog + GDP  (cytosol)
   Genes: (DPM3 and DPM2 and DPM1) or (DPM3 and DPM2 and DPM1) or (DPM1 and DPM3 and DPM2) or (DPM1 and DPM2 and DPM3)
   MetaNetX MNXR142822

86. Dolichol-phosphate mannose flippase (uterus)
   0.1 Dolichyl phosphate D-mannose, human uterine homolog [cytosol] => 0.1 Dolichyl phosphate D-mannose, human uterine homolog [endoplasmic reticulum]
   MetaNetX MNXR142804

87. Dolichyl-phosphate-mannose-glycolipid alpha-mannosyltransferase (uterus)
   0.1 Dolichyl phosphate D-mannose, human uterine homolog + 0.1 (alpha-D-Mannosyl)4-beta-D-mannosyl-diacetylchitobiosyldiphosphodolichol, human uterine homolog => 0.1 Dolichol phosphate, human uterine homolog + H+ + 0.1 (alpha-D-Mannosyl)5-beta-D-mannosyl-diacetylchitobiosyldiphosphodolichol, human uterine homolog  (endoplasmic reticulum)
   Genes: ALG3 or ALG3 or ALG3 or ALG3
   MetaNetX MNXR142814

88. Dolichol-phosphate phosphohydrolase, human (uterus)
   0.1 Dolichol phosphate, human uterine homolog + H2O => 0.1 Dolichol, human uterine homolog + Phosphate  (endoplasmic reticulum)
   MetaNetX MNXR142812

89. Dolichol phosphate flippase (uterus)
   0.1 Dolichol phosphate, human uterine homolog [endoplasmic reticulum] => 0.1 Dolichol phosphate, human uterine homolog [cytosol]
   MetaNetX MNXR142824

90. UDP-GlcNAc:dolichol-phosphate GlcNAc phosphotransferase (uterus)
   0.1 Dolichol phosphate, human uterine homolog + UDP-N-acetyl-D-glucosamine => 0.1 N-Acetyl-D-glucosaminyldiphosphodolichol, human uterine homolog + UMP  (cytosol)
   Genes: DPAGT1 or DPAGT1
   MetaNetX MNXR143131

91. UDP-GlcNAc:N-acetyl-D-glucosaminyl diphosphodolichol N-acetyl-D-glucosaminyltransferase (uterus)
   0.1 N-Acetyl-D-glucosaminyldiphosphodolichol, human uterine homolog + UDP-N-acetyl-D-glucosamine => 0.1 N,N'-Diacetylchitobiosyldiphosphodolichol, human uterine homolog + H+ + UDP  (cytosol)
   MetaNetX MNXR143133

92. GDPmannose:chitobiosyldiphosphodolichol beta-D-mannosyltransferase (uterus)
   0.1 N,N'-Diacetylchitobiosyldiphosphodolichol, human uterine homolog + GDP-D-mannose => GDP + H+ + 0.1 Beta-D-Mannosyldiacetylchitobiosyldiphosphodolichol, human uterine homolog  (cytosol)
   Genes: ALG1
   MetaNetX MNXR142672

93. Glycolipid 1,3-alpha-D-mannosyltransferase (uterus)
   GDP-D-mannose + 0.1 Beta-D-Mannosyldiacetylchitobiosyldiphosphodolichol, human uterine homolog => GDP + H+ + 0.1 Alpha-D-mannosyl-beta-D-mannosyl-diacylchitobiosyldiphosphodolichol, human uterine homolog  (cytosol)
   Genes: ALG2 or ALG2
   MetaNetX MNXR143116

94. Glycolipid 1,6-alpha-D-mannosyltransferase (uterus)
   GDP-D-mannose + 0.1 Alpha-D-mannosyl-beta-D-mannosyl-diacylchitobiosyldiphosphodolichol, human uterine homolog => GDP + H+ + 0.1 (alpha-D-mannosyl)2-beta-D-mannosyl-diacetylchitobiosyldiphosphodolichol, human uterine homolog  (cytosol)
   MetaNetX MNXR143118

95. Glycolipid 1,2-alpha-D-mannosyltransferase (uterus)
   GDP-D-mannose + 0.1 (alpha-D-mannosyl)2-beta-D-mannosyl-diacetylchitobiosyldiphosphodolichol, human uterine homolog => GDP + H+ + 0.1 (alpha-D-mannosyl)3-beta-D-mannosyl-diacetylchitodiphosphodolichol, human uterine homolog  (cytosol)
   MetaNetX MNXR143112

96. Glycolipid 1,2-alpha-D-mannosyltransferase (uterus)
   GDP-D-mannose + 0.1 (alpha-D-mannosyl)3-beta-D-mannosyl-diacetylchitodiphosphodolichol, human uterine homolog => GDP + H+ + 0.1 (alpha-D-Mannosyl)4-beta-D-mannosyl-diacetylchitobiosyldiphosphodolichol, human uterine homolog  (cytosol)
   MetaNetX MNXR143114

97. M4mpdol flippase
   (alpha-D-Mannosyl)4-beta-D-mannosyl-diacetylchitobiosyldiphosphodolichol, human uterine homolog [cytosol] => (alpha-D-Mannosyl)4-beta-D-mannosyl-diacetylchitobiosyldiphosphodolichol, human uterine homolog [endoplasmic reticulum]
   MetaNetX MNXR101321

98. UDPglucose:dolichyl-phosphate beta-D-glucosyltransferase (uterus)
   0.1 Dolichol phosphate, human uterine homolog + UDPglucose => 0.1 Dolichyl beta-D-glucosyl phosphate, human uterine homolog + UDP  (cytosol)
   Genes: ALG5
   MetaNetX MNXR143425

99. Dolichyl beta-D-glucosyl phosphate flippase (uterus)
   0.1 Dolichyl beta-D-glucosyl phosphate, human uterine homolog [cytosol] => 0.1 Dolichyl beta-D-glucosyl phosphate, human uterine homolog [endoplasmic reticulum]
   MetaNetX MNXR142796

100. Dolichyl-beta-D-glucosyl-phosphate dolichylphosphohydrolase (uterus)
   0.1 Dolichyl beta-D-glucosyl phosphate, human uterine homolog + H2O => 0.1 Dolichol phosphate, human uterine homolog + D-Glucose + H+  (endoplasmic reticulum)
   MetaNetX MNXR142798

101. Dolichyl-phosphate-glucose-glycolipid alpha-glucosyltransferase (uterus)
   0.1 Dolichyl beta-D-glucosyl phosphate, human uterine homolog + 0.1 (alpha-D-Mannosyl)8-beta-D-mannosyl-diacetylchitobiosyldiphosphodolichol, human uterine homolog => 0.1 Dolichol phosphate, human uterine homolog + 0.1 Alpha-D-Glucosyl-(alpha-D-mannosyl)8-beta-D-mannosyl-diacetylchitobiosyldiphosphodolichol, human uterine homolog + H+  (endoplasmic reticulum)
   Genes: ALG6
   MetaNetX MNXR142806

102. Dolichyl-phosphate-glucose-glycolipid alpha-glucosyltransferase (uterus)
   0.1 Dolichyl beta-D-glucosyl phosphate, human uterine homolog + 0.1 Alpha-D-Glucosyl-(alpha-D-mannosyl)8-beta-D-mannosyl-diacetylchitobiosyldiphosphodolichol, human uterine homolog => 0.1 Dolichol phosphate, human uterine homolog + 0.1 (alpha-D-Glucosyl)2-(alpha-D-mannosyl)8-beta-D-mannosyl-diacetylchitobiosyldiphosphodolichol, human uterine homolog + H+  (endoplasmic reticulum)
   Genes: ALG8 or ALG8 or ALG8
   MetaNetX MNXR142808

103. Dolichyl-phosphate-glucose-glycolipid alpha-glucosyltransferase (uterus)
   0.1 Dolichyl beta-D-glucosyl phosphate, human uterine homolog + 0.1 (alpha-D-Glucosyl)2-(alpha-D-mannosyl)8-beta-D-mannosyl-diacetylchitobiosyldiphosphodolichol, human uterine homolog => 0.1 Dolichol phosphate, human uterine homolog + 0.1 (alpha-D-Glucosyl)3-(alpha-D-mannosyl)8-beta-D-mannosyl-diacetylchitobiosyldiphosphodolichol, human uterine homolog + H+  (endoplasmic reticulum)
   Genes: ALG10
   MetaNetX MNXR142810

104. Dolichyl-diphosphooligosaccharide:protein-L-asparagine oligopolysaccharidotransferase (uterus)
   Asn X Ser FSLASH Thr l + 0.1 (alpha-D-Glucosyl)3-(alpha-D-mannosyl)8-beta-D-mannosyl-diacetylchitobiosyldiphosphodolichol, human uterine homolog => 0.1 Dolichol diphosphate, human uterine homolog + (alpha-D-Glucosyl)3-(alpha-D-mannosyl)8-beta-D-mannosyl-diacetylchitobiosyl-L-asparagine (protein) + H+  (endoplasmic reticulum)
   Genes: RPN2 and RPN1 and DAD1 and DDOST
   MetaNetX MNXR142792

105. Dolichyl-diphosphate phosphohydrolase, human (uterus)
   0.1 Dolichol diphosphate, human uterine homolog + H2O => 0.1 Dolichol phosphate, human uterine homolog + H+ + Phosphate  (endoplasmic reticulum)
   Genes: DOLPP1
   MetaNetX MNXR142794

106. Dolichyl-phosphate-mannose-glycolipid alpha-mannosyltransferase (uterus)
   0.1 Dolichyl phosphate D-mannose, human uterine homolog + 0.1 (alpha-D-Mannosyl)5-beta-D-mannosyl-diacetylchitobiosyldiphosphodolichol, human uterine homolog => 0.1 Dolichol phosphate, human uterine homolog + H+ + 0.1 (alpha-D-Mannosyl)6-beta-D-mannosyl-diacetylchitobiosyldiphosphodolichol, human uterine homolog  (endoplasmic reticulum)
   MetaNetX MNXR142816

107. Dolichyl-phosphate-mannose-glycolipid alpha-mannosyltransferase (uterus)
   0.1 Dolichyl phosphate D-mannose, human uterine homolog + 0.1 (alpha-D-Mannosyl)6-beta-D-mannosyl-diacetylchitobiosyldiphosphodolichol, human uterine homolog => 0.1 Dolichol phosphate, human uterine homolog + H+ + 0.1 (alpha-D-Mannosyl)7-beta-D-mannosyl-diacetylchitobiosyldiphosphodolichol, human uterine homolog  (endoplasmic reticulum)
   Genes: ALG12
   MetaNetX MNXR142818

108. Dolichyl-phosphate-mannose-glycolipid alpha-mannosyltransferase (uterus)
   0.1 Dolichyl phosphate D-mannose, human uterine homolog + 0.1 (alpha-D-Mannosyl)7-beta-D-mannosyl-diacetylchitobiosyldiphosphodolichol, human uterine homolog => 0.1 Dolichol phosphate, human uterine homolog + H+ + 0.1 (alpha-D-Mannosyl)8-beta-D-mannosyl-diacetylchitobiosyldiphosphodolichol, human uterine homolog  (endoplasmic reticulum)
   MetaNetX MNXR142820

Genes: ALG1, RPN2, RPN1, DAD1, DDOST, DOLPP1, ALG6, ALG8, ALG10, ALG3, ALG12, DPM2, DPM1, DPM3, FUT8, ALG2, B4GALT3, B4GALT1, B4GALT2, B4GALT5, DPAGT1, MAN2A2, MAN2A1, MGAT1, MGAT4B, MGAT4A, MGAT3, MGAT5, MGAT2, MOGS, MAN1B1, MAN1C1, MAN1A2, MAN1A1, ST6GAL1, ALG5

Subsystem: N-Glycan Biosynthesis